HLA-G
Organism: Homo sapiens
Protein name: HLA class I histocompatibility antigen, alpha chain G

Ligands in cell-cell communication lists:
- LILRB1 (Leukocyte immunoglobulin-like receptor subfamily B member 1): listed by CellPhoneDB (via LIANA), OmniPath ligrecextra; most lists have ligand and receptor the other way round; PMID 12853576, 12874224, 31694909, 16189514, 9933109, 31273318, 19583775, 24018270, 16455647
- ERBB2 (Receptor tyrosine-protein kinase erbB-2): listed by OmniPath ligrecextra
- KLRD1 (Natural killer cells antigen CD94): listed by OmniPath ligrecextra; most lists have ligand and receptor the other way round; PMID 18083576, 9405670, 16189514, 18332182, 18448674